Curated chemical-gene interactions, Comparative Toxicogenomics Database
Organism: Homo sapiens

Effects on cell and tissue processes:
- [aristolochic acid I affects cellular metabolic process] which results in increased abundance of the compound, in Kidney, Cell Line (PMID 33212167)

Compound: Cephapirin (MeSH D002514)
